single bond
Homo sapiens, Comparative Toxicogenomics Database, MeSH C115612

Single bond results in decreased expression of mRNA:
- CXCL8 (PMID 30517439)

Single bond results in increased expression of mRNA:
- PTGS2 (PMID 15264312)

Single bond results in increased expression of protein:
- PTGS2 (PMID 15264312)

Effects on cell and tissue processes:
- single bond results in decreased cellular metabolic process, in Dental Pulp, Fibroblasts, Cells, Cultured (PMID 30517439)
